CAPE-pNO2 ameliorated diabetic nephropathy through regulating the Akt/NFKB/ iNOS pathway in STZ-induced diabetic mice
CAPE-pNO2 ameliorated diabetic nephropathy through regulating the Akt/NF-κB/ iNOS pathway in STZ-induced diabetic mice. Xiaoling Wang, et al. Oncotarget. 2017 Dec 29;8(70):114506-114525. PMC5777710, F13

(A) The CAPE and CAPE-pNO2 regulated the Akt/NF-κB/iNOS pathway to ameliorate oxidative stress, fibrosis and inflammation in diabetic mice. (B) The CAPE and CAPE-pNO2 suppressed the HG-induced GMCs proliferation via arresting the cell cycle and reducing the ECM accumulation via regulating the TGF-β1.

Candidate Homo sapiens genes, from OCR of the figure and alias matching: CDK2, SMAD2, SMAD3, NOX4
